Alternative pathway of the complement system.The activation of the alternative pathway of the complement system depends on spontaneous hydrolysis of complement factor 3 (C3) in plasma leading to the formation of C3(H2O) []
Advances and challenges in the management of complement-mediated thrombotic microangiopathies. Jean-Claude Davin, et al. Ther Adv Hematol. 2015 Aug;6(4):171-185. PMC4530367, F1

Alternative pathway of the complement system.The activation of the alternative pathway of the complement system depends on spontaneous hydrolysis of complement factor 3 (C3) in plasma leading to the formation of C3(H2O) []. This molecule binds to factor B. Subsequent activation by factor D results in the formation of C3(H2O)Bb. This complex cleaves additional C3 to C3a and C3b (split products of C3) constantly and at a low rate. In the presence of an activating surface (e.g. a bacterial wall), C3b is protected from inactivation by circulating regulatory proteins like factor I and factor H or by membrane co-factor protein (MCP) which is a protein anchored to the cell’s membrane. As a result the more active alternative pathway C3 convertase C3bBb is formed, which is further stabilized by properdin. The binding of C3b to the C3 convertase results in the formation of the C5 convertases (C3bBbC3b) for the alternative pathway []. The C5 convertases initiate the formation of the membrane attack complex (MAC) by cleavage of C5 to C5a (anaphylatoxin, split product of complement factor 5) and C5b. C5b binds to respectively C6, C7, C8 and multiple molecules of C9 to form MAC. MAC is able to incorporate to cell membranes and to provoke cell activation or even cell lysis [].

Possible Homo sapiens genes, matched automatically to the figure's text: FH, C3, C6, C7, C9
